Organism: Salmonella paratyphi C (strain RKS4594)

Sub-pathway: spermidine from putrescine
Step 1 of 1: Polyamine aminopropyltransferase, gene speE (SPC_0179), UniProt C0Q5M7, EC 2.5.1.16
  S-adenosyl 3-(methylsulfanyl)propylamine + putrescine = S-methyl-5'-thioadenosine + spermidine + H(+) [RHEA:12721]
  Location: Cytoplasm
  Evidence for the pathway: by sequence model

Pathway: spermidine biosynthesis (amine and polyamine biosynthesis) in Salmonella paratyphi C (strain RKS4594).
